Relations of Homo sapiens homovanillic acid in Recon X, through Pathway Commons
Pathway Commons derived these pairs by rule from the database's reactions. Any PMIDs belong to those reactions, and may not test the pair.

homovanillic acid is produced from (3,4-dihydroxyphenyl)acetate [PMID 1847521, 13416264]; (4-hydroxy-3-methoxyphenyl)acetaldehyde [PMID 1898068, 6422947, 9732974, 17379813, 18621017]; S-adenosyl-L-methionine [PMID 1847521].
homovanillic acid is used to produce (4-hydroxy-3-methoxyphenyl)acetaldehyde [PMID 1898068, 6422947, 9732974, 17379813, 18621017].